Curated chemical-gene interactions, Comparative Toxicogenomics Database
Organism: Danio rerio

The compound results in increased expression of mRNA:
- cyp11a1.1, cyp17a1, hmgcrb, lhcgr (PMID 36470324)
- ccnd1, myca (PMID 29360218)

The compound results in decreased expression of mRNA:
- cyp19a1a, fshb, fshr, hsd17b1, hsd3b2, star (PMID 36470324)

The compound affects the expression of mRNA:
- esr2b (PMID 36470324)

Effects on cell and tissue processes:
- the compound results in increased cell death, in Embryo, Nonmammalian (PMID 29360218)
- the compound affects developmental pigmentation, in Embryo, Nonmammalian (PMID 29360218)
- the compound affects developmental process, in Embryo, Nonmammalian, Tail (PMID 29360218)
- the compound affects estrogen metabolic process, in Embryo, Nonmammalian, Blood (PMID 36470324)
- [the compound affects estrogen metabolic process] which results in decreased abundance of Estradiol, in Embryo, Nonmammalian, Blood (PMID 36470324)
- the compound results in decreased glutathione transferase activity, in Embryo, Nonmammalian (PMID 29360218)
- the compound affects hatching, in Embryo, Nonmammalian (PMID 36470324)
- the compound affects larval development, in Embryo, Nonmammalian (PMID 36470324)
- the compound results in increased lipid catabolic process, in Embryo, Nonmammalian (PMID 29360218)
- the compound results in decreased locomotion involved in locomotory behavior, in Embryo, Nonmammalian (PMID 29360218)
- the compound results in decreased nitric oxide biosynthetic process, in Embryo, Nonmammalian (PMID 29360218)
- the compound results in decreased oogenesis (PMID 36470324)
- the compound affects regulation of heart rate, in Embryo, Nonmammalian (PMID 36470324, 36935584)
- the compound results in decreased spermatogenesis (PMID 36470324)
- the compound affects testosterone biosynthetic process, in Embryo, Nonmammalian, Blood (PMID 36470324)
- [the compound affects testosterone biosynthetic process] which results in decreased abundance of Testosterone, in Embryo, Nonmammalian, Blood (PMID 36470324)

Compound: methylparaben (MeSH C015358)
